MK 6892
Canis lupus familiaris, Comparative Toxicogenomics Database, MeSH C549062

Interactions in context:
- MK 6892 binds to and results in increased activity of HCAR2 protein (PMID 20184326)
- [MK 6892 binds to and results in increased activity of HCAR2 protein] which results in decreased abundance of Fatty Acids, Nonesterified (PMID 20184326)
